Pathway: phospholipid metabolism
Organism: Streptococcus pneumoniae (strain Taiwan19F-14)

Class: Lipid metabolism

Member: Phosphate acyltransferase, gene plsX (SPT_0075), UniProt C1CNR5, EC 2.3.1.274
  a fatty acyl-[ACP] + phosphate = an acyl phosphate + holo-[ACP] [RHEA:42292]
  Location: Cytoplasm
  Evidence for the pathway: by sequence model
Member: Glycerol-3-phosphate acyltransferase, gene plsY (SPT_1352), UniProt C1CS41, EC 2.3.1.275
  an acyl phosphate + sn-glycerol 3-phosphate = a 1-acyl-sn-glycero-3-phosphate + phosphate [RHEA:34075]
  Location: Cell membrane; Multi-pass membrane protein
  Function: Catalyzes the transfer of an acyl group from acyl-phosphate (acyl-PO(4)) to glycerol-3-phosphate (G3P) to form lysophosphatidic acid (LPA). This enzyme utilizes acyl-phosphate as fatty acyl donor, but not acyl-CoA or acyl-ACP.
  Evidence for the pathway: by sequence model
